Reduction, Prostaglandin E2 concentration leads to N/A, Gap
Key event relationship 268, AOP-Wiki
Upstream event: Reduction, Prostaglandin E2 concentration
Downstream event: N/A, Gap

Part of:
- Cyclooxygenase inhibition leading reproductive failure (AOP 28)